Organism: Homo sapiens
Source: Almen2009, functional category of intercellular communication
Parent category: cell adhesion

Members (19):
CDH10, CDH11, CDH12, CDH15, CDH16, CDH17, CDH18, CDH19, CDH2, CDH20, CDH22, CDH24, CDH3, CDH4, CDH5, CDH6, CDH7, CDH8, CDH9

Category: classical cadherin